Left side:
- (9Z)-hexadecenoyl-CoA [palmitoleoyl-CoA(4−)]: CHEBI:61540; formula C37H60N7O17P3S, charge -4; SMILES CCCCCC/C=C\CCCCCCCC(=O)SCCNC(=O)CCNC(=O)[C@H](O)C(C)(C)COP(=O)([O-])OP(=O)([O-])OC[C@H]1O[C@@H](n2cnc3c(N)ncnc32)[C@H](O)[C@@H]1OP(=O)([O-])[O-]
- 1-hexadecanoyl-sn-glycero-3-phosphocholine: CHEBI:72998; formula C24H50NO7P, charge 0; SMILES CCCCCCCCCCCCCCCC(=O)OC[C@@H](O)COP(=O)([O-])OCC[N+](C)(C)C
Right side:
- 1-hexadecanoyl-2-(9Z-hexadecenoyl)-sn-glycero-3-phosphocholine [1-palmitoyl-2-palmitoleoyl-sn-glycero-3-phosphocholine]: CHEBI:74000; formula C40H78NO8P, charge 0; SMILES CCCCCC/C=C\CCCCCCCC(=O)O[C@H](COC(=O)CCCCCCCCCCCCCCC)COP(=O)([O-])OCC[N+](C)(C)C
- CoA [coenzyme A(4−)]: CHEBI:57287; formula C21H32N7O16P3S, charge -4; SMILES CC(C)(COP(=O)([O-])OP(=O)([O-])OC[C@H]1O[C@@H](n2cnc3c(N)ncnc32)[C@H](O)[C@@H]1OP(=O)([O-])[O-])[C@@H](O)C(=O)NCCC(=O)NCCS
Reaction SMILES (left to right): CCCCCC/C=C\CCCCCCCC(=O)SCCNC(=O)CCNC(=O)[C@H](O)C(C)(C)COP(=O)([O-])OP(=O)([O-])OC[C@H]1O[C@@H](N2C=NC3=C2N=CN=C3N)[C@H](O)[C@@H]1OP(=O)([O-])[O-].CCCCCCCCCCCCCCCC(=O)OC[C@@H](O)COP(=O)([O-])OCC[N+](C)(C)C>>CCCCCC/C=C\CCCCCCCC(=O)O[C@H](COC(=O)CCCCCCCCCCCCCCC)COP(=O)([O-])OCC[N+](C)(C)C.CC(C)(COP(=O)([O-])OP(=O)([O-])OC[C@H]1O[C@@H](N2C=NC3=C2N=CN=C3N)[C@H](O)[C@@H]1OP(=O)([O-])[O-])[C@@H](O)C(=O)NCCC(=O)NCCS
Status: approved, chemically balanced.

Enzymes curated in Swiss-Prot (12 proteins, 7 organisms):
- Drosophila melanogaster (Fruit fly): oys, Lysophospholipid acyltransferase 6 (Q6NN55; physiological direction left-to-right; experimental; PMID:19864461); frj, Membrane-bound acylglycerophosphatidylinositol O-acyltransferase frj (Q9VMD5; physiological direction left-to-right; experimental; PMID:19864461); nes, Lysophospholipid acyltransferase 5 (Q9VVX5; physiological direction left-to-right; experimental; PMID:19864461)
- Homo sapiens (Human): LPCAT3, Lysophospholipid acyltransferase 5 (Q6P1A2; physiological direction left-to-right; experimental; PMID:18772128); MBOAT2, Membrane-bound glycerophospholipid O-acyltransferase 2 (Q6ZWT7; physiological direction left-to-right; experimental; PMID:18772128)
- Saccharomyces cerevisiae (strain ATCC 204508 / S288c) (Baker's yeast): ALE1, Lysophospholipid acyltransferase (Q08548; physiological direction left-to-right; experimental; PMID:17726007)
- Bos taurus (Bovine): LPCAT3, Lysophospholipid acyltransferase 5 (Q3SZL3; physiological direction left-to-right; by similarity)
- Gallus gallus (Chicken): mboat2, Membrane-bound glycerophospholipid O-acyltransferase 2 (Q5ZKL6; physiological direction left-to-right; by similarity)
- Mus musculus (Mouse): Mboat2, Membrane-bound glycerophospholipid O-acyltransferase 2 (Q8R3I2; physiological direction left-to-right; by similarity); Lpcat3, Lysophospholipid acyltransferase 5 (Q91V01; physiological direction left-to-right; by similarity)
- Rattus norvegicus (Rat): Mboat2, Membrane-bound glycerophospholipid O-acyltransferase 2 (Q3T1J2; physiological direction left-to-right; by similarity); Lpcat3, Lysophospholipid acyltransferase 5 (Q5FVN0; physiological direction left-to-right; by similarity)

Literature: PMID:18772128, PMID:17726007, PMID:19864461

These participants make up RHEA:37207: (9Z)-hexadecenoyl-CoA + 1-hexadecanoyl-sn-glycero-3-phosphocholine = 1-hexadecanoyl-2-(9Z-hexadecenoyl)-sn-glycero-3-phosphocholine + CoA
Specific form of: (9Z)-hexadecenoyl-CoA + a 1-acyl-sn-glycero-3-phosphocholine = 1-acyl-2-(9Z)-hexadecenoyl-sn-glycero-3-phosphocholine + CoA (RHEA:37723)
